Compound: 5-Dehydroshikimate
KEGG compound C02652

## Properties
  Formula: C7H8O5
  Exact mass: 172.0372
  Mol weight: 172.1354

## Comment
  3-Dehydroshikimate was formerly called "5-Dehydroshikimate" on old nomenclature system of numbering.

## Cross-references
  PubChem: 5626
  NIKKAJI: J1.159.727K
